# AANAT
Type: protein
Organism: Homo sapiens
Identifier: Q16613
Protein name: Serotonin N-acetyltransferase

Curated causal relations that act on it:
1. serotonin (small molecule) up-regulates the activity of AANAT by chemical activation.
  Evidence (PMID 22775292; in vitro): Here, we present the X-ray crystal structure of human N-acetyl serotonin methyltransferase (ASMT), the last enzyme of the melatonin biosynthesis pathway. Melatonin synthesis requires serotonin, which is first acetylated by the arylalkylamine N-acetyltransferase (AA-NAT) to produce N-acetyl serotonin (NAS) (Fig. 1A). Then, acetyl serotonin methyltransferase (ASMT, also known as hydroxyindole O-methyltransferase or HIOMT) produces melatonin by transferring a methyl group from the cofactor S-adenosyl-L-methionine (SAM) to NAS.
2. PRKACA (cAMP-dependent protein kinase catalytic subunit alpha) up-regulates the activity of AANAT by phosphorylation at Ser205 (HPFLRRNsGC), Thr31 (PSCQRRHtLPASEFR).
  Evidence (PMID 11336675; in vitro): AANAT1–207 was phosphorylated in vitro at both PKA sites, Thr-31 and Ser-205. regulation is achieved by binding to 14-3-3, which structurally modulates the substrate binding sites, leading to measurable effects on the affinity of AANAT for its substrates with an accompanying increase in activity at low substrate concentrations.
  Evidence (PMID 11336675; in vitro): AANAT1201 is phosphorylated at Thr-31 by PKA, it binds to 14-3-3. regulation is achieved by binding to 14-3-3, which structurally modulates the substrate binding sites, leading to measurable effects on the affinity of AANAT for its substrates with an accompanying increase in activity at low substrate concentrations.